MNXR200737: reaction in the MetaNetX namespace

Reaction: N-(1-deoxy-D-fructos-1-yl)-L-aspartate (MNXM1559892) [side 1] = N-(1-deoxy-D-fructos-1-yl)-L-aspartate (MNXM1559892) [side 2]
Mass and charge balanced. Transport between compartments.
Compounds:
- N-(1-deoxy-D-fructos-1-yl)-L-aspartate (MNXM1559892; metacycM:CPD-26025), C10H16NO9, charge -1, SMILES O=C([O-])C[C@H]([NH2+]CC(=O)[C@@H](O)[C@H](O)[C@H](O)CO)C(=O)[O-]

The same reaction in each source database:
- MetaCyc TRANS-RXN1R65-79: N-(1-deoxy-D-fructos-1-yl)-L-aspartate [outside] => N-(1-deoxy-D-fructos-1-yl)-L-aspartate [inside]
